Decrease of Thyroidal iodide
Key event 425, AOP-Wiki

Level of organisation: Cellular
Cell type: thyroid follicular cell
Organ: thyroid gland
Component: process iodide transport (GO:0015705), object iodide (CHEBI:16382), action decreased
Upstream events: Inhibition, Na+/I- symporter (NIS); Inhibition, Iodotyrosine deiodinase (IYD)
Downstream events: Thyroid hormone synthesis, Decreased
Taxa (evidence): rat (high), mouse (high), Pig (high), human (high), zebra fish (high), Xenopus (Silurana) n. sp. tetraploid-1 (moderate), African clawed frog
Life stages: Birth to < 1 month (moderate), Pregnancy (moderate), During brain development (moderate)
Sex: Mixed (moderate)

Part of:
- Inhibition of Na+/I- symporter (NIS) leads to learning and memory impairment (AOP 54, as key event)
- Sodium Iodide Symporter (NIS) Inhibition and Subsequent Adverse Neurodevelopmental Outcomes in Mammals (AOP 134, as key event)
- Sodium Iodide Symporter (NIS) Inhibition leading to altered amphibian metamorphosis (AOP 176, as key event)
- Iodotyrosine deiodinase (IYD) inhibition leading to altered amphibian metamorphosis (AOP 188, as key event)

How it works:
Biological state: Iodine (I2) is a non-metallic chemical element which is required for the normal cellular metabolism. It is one of the essential components of the TH, comprising 65% and 58% of T4's and T3's weight, respectively and therefore it is crucial for the normal thyroid function. It is a trace element and a healthy human body contains 15-20 mg of iodine, most of which is concentrated in the thyroid gland (Dunn, 1998). Iodide (I-) that enters the thyroid gland remains in the free state only briefly and subsequently it bounds to the tyrosine residues of thyroglobulin to form the precursors of the thyroid hormones mono-iodinated tyrosine (MIT) or di-iodinated tyrosine (DIT) (Berson and Yalow, 1955). The bounding rate of iodide is 50-100% of the intra-thyroidal iodide pool, meaning that only a very small proportion of this element is free in the thyroid and this comes mainly by the deiodination of MIT and DIT.
The body is not able to produce or make iodine, thus the diet is the only source of this element. Iodine is found in nature in various forms, such as inorganic sodium and potassium salts (iodides and iodates), inorganic diatomic iodine and organic monoatomic iodine (Patrick, 2008). Thus, it is widely distributed in the environment but in many regions of the world the soil's iodine has been depleted due to different environmental phenomena. In these regions, the incidence of iodine deficiency is greatly increased (Ahad and Ganie, 2010).
The daily iodine intake of adult humans varies greatly due to the different dietary habits between the different regions on earth (Dunn, 1993). In any case, the ingested iodine is absorbed through the intestine and transported into the plasma to reach the thyroid gland. However, thyroid is not the only organ of the body that concentrates iodide. It has been shown that other tissues have also the ability of iodide concentration, such as the salivary glands, the gastric mucosa, the mammary glands and the choroid plexus, all of which express NIS, the iodine transporter protein (Jhiang et al., 1998; Cho et al., 2000).
Biological compartments: A sodium-iodide (Na/I) symporter pumps iodide (IO) actively into the cell, which previously has crossed the endothelium by largely unknown mechanisms. This iodide enters the follicular lumen from the cytoplasm by the transporter pendrin, in a purportedly passive manner. In the colloid, iodide (I−) is oxidized to iodine (I0) by an enzyme called thyroid peroxidase (TPO). IO is very reactive and iodinates the thyroglobulin at tyrosyl residues in its protein chain. In conjugation, adjacent tyrosyl residues are paired together. Thyroglobulin binds the megalin receptor for endocytosis back into the follicular cell. Proteolysis by various proteases liberates thyroxine (T4) and triiodothyronine molecules (T3), which enter the bloodstream where they are bound to thyroid hormone binding proteins, mainly thyroxin binding globulin (TBG) which accounts for about 75% of the bound hormone. The adult thyroid absorbs 60-80 μg of iodide per day to maintain the thyroid homeostasis (Degroot, 1966). Inadequate amount of iodide results to deficient production of thyroid hormones, which consequently leads to an increase of TSH secretion and goiter, as compensating effect (Delange, 2000). On the other hand, excess iodide could also inhibit TH synthesis (Wolff and Chaikoff, 1948). The proposed mechanism for this latter effect is the possible formation of 2-iodohexadecanal that inhibits the generation of H2O2 and the subsequent oxidation of iodide in the thyroid follicular cells. The lack of oxidized free radicals of iodide affects the reaction with the tyrosine residues of Thyroglobulin (Tg) (Panneels et al., 1994). During pregnancy, the organism of the mother is also supporting the needs of the foetus and therefore the iodide requirements are greatly increased (Glinoer, 1997). Additionally, small iodine concentrations have been found to have significant antioxidant effects that resembles to ascorbic acid (Smyth, 2003).
General role in biology: The most important role of iodine is the formation of the thyroid hormones (T4 and T3). The thyroid actively concentrates the circulating iodide through the basolateral membrane of the thyrocytes by the sodium/iodide symporter protein (NIS). The concentrated thyroid-iodine is oxidized in the follicular cells of the gland and consequently binds to tyrosines to form mono- or di-iodotyrosines (MIT and DIT respectively), being incorporated into thyroglobulin. This newly formed iodothyroglobulin forms one of the most important constituents of the colloid material, present in the follicle of the thyroid unit. If two di-iodotyrosine molecules couple together, the result is the formation of thyroxin (T4). If a di-iodotyrosine and a mono-iodotyrosine are coupled together, the result is the formation of tri-iodothyronine (T3). From the perspective of the formation of thyroid hormone, the major coupling reaction is the di-iodotyrosine coupling to produce T4.

How it is measured or detected:
The radioactive iodine uptake test, or RAIU test, is a type of scan used in the diagnosis of thyroid gland dysfunction (http://www.thyca.org/pap-fol/rai/; Kwee, et al., 2007). The patient swallows radioactive iodine in the form of capsule or fluid, and its absorption by the thyroid is studied after 4–6 hours and after 24 hours with the aid of a gamma scintillation counter. The percentage of RAIU 24 hours after the administration of radioiodide is the most useful, since this is the time when the thyroid gland has reached the plateau of isotope accumulation, and because it has been shown that at this time, the best separation between high, normal, and low uptake is obtained. The test does not measure hormone production and release but merely the avidity of the thyroid gland for iodide and its rate of clearance relative to the kidney.

Taxonomic applicability:
Various species express functional NIS encoded by the following genes: Human SLC5A5 (6528), Mouse Slc5a5 (114479), Rat Slc5a5 (114613), Zebrafish slc5a5 (561445), chicken SLC5A5 (431544), domestic cat SLC5A5 (101092587), dog SLC5A5 (484830), domestic guinea pig Slc5a5 (100714457), naked mole-rat Slc5a5 (101701995), cow SLC5A5 (505310), sheep SLC5A5 (101112315). The encoded protein is responsible for the uptake of iodine in tissues such as the thyroid and lactating breast tissue. The iodine taken up by the thyroid is incorporated into the metabolic regulators triiodothyronine (T3) and tetraiodothyronine (T4). Mutations in this gene are associated with thyroid dyshormonogenesis that significantly influences phenotypic expressions such as severity of hypothyroidism, goiter rates, and familial clustering demonstrating essentiality of NIS function to maintain TH status (Bakker et al., 2000; Spitzweg and Morris, 2010; Ramesh et al., 2016) . Animal studies have also proven that iodine normalizes elevated adrenal corticosteroid hormone secretion and has the ability to reverse the effects of hypothyroidism in the ovaries, testicles and thymus in thyroidectomized rats (Nolan et al., 2000).

References:
Ahad F, Ganie SA. (2010). Iodine, iodine metabolism and iodine deficiency disorders revisited. Indian J Endocrinol Metab. 14: 13-17.
Bakker B, Bikker H, Vulsma T, de Randamie JS, Wiedijk BM, De Vijlder JJ. 2000. Two decades of screening for congenital hypothyroidism in The Netherlands: TPO gene mutations in total iodide organification defects (an update). The Journal of clinical endocrinology and metabolism. Oct;85:3708-3712.
Berson SA, Yalow RS. (1955). The iodide trapping and binding functions of the thyroid. J Clin Invest. 34: 186-204.
Cho JY, Leveille R, Kao R, Rousset B, Parlow AF, Burak WE Jr, Mazzaferri EL, Jhiang SM.(2000). Hormonal regulation of radioiodide uptake activity and Na+/I- symporter expression in mammary glands. J Clin Endocrinol Metab. 85:2936-2943.
Degroot LJ.(1966). Kinetic analysis of iodine metabolism. J Clin Endocrinol Metab. 26: 149-173.
Delange F. (2000). Iodine deficiency. In: Braverman L, Utiger R, editors. Werner and Ingbar's the thyroid: a fundamental and clinical text. Philadelphia: JD Lippincott. pp 295-316.
Dunn JT. (1993). Sources of dietary iodine in industrialized countries. In: Delange F, Dunn JT, Glinoer D, editors. Iodine deficiency in Europe. A continuing concern. New York: Plenum press. pp 17-21.
Dunn JT. (1998). What's happening to our iodine? J Clin Endocrinol Metab. 83: 3398-3400. Glinoer D. (1997). The regulation of thyroid function in pregnancy: pathways of endocrine adaptation from physiology to pathology. Endocr Rev. 18: 404-433.
http://www.thyca.org/pap-fol/rai/: Thyroid Cancer Survivors' Association, Inc.,Radioactive Iodine (RAI)
Jhiang SM, Cho JY, Ryu KY, DeYoung BR, Smanik PA, McGaughy VR, Fischer AH, Mazzaferri EL.(1998). An immunohistochemical study of Na+/I- symporter in human thyroid tissues and salivary gland tissues. Endocrinology. 139:4416-4419.
Kwee, Sandi A.; Coel, Marc N.; Fitz-Patrick, David (2007). Eary, Janet F.; Brenner, Winfried, eds. "Iodine-131 Radiotherapy for Benign Thyroid Disease". Nuclear Medicine Therapy. CRC Press: 172. ISBN 978-0-8247-2876-2.
Nolan LA, Windle RJ, Wood SA, Kershaw YM, Lunness HR, Lightman SL, Ingram CD, Levy A. (2000). Chronic iodine deprivation attenuates stress-induced and diurnal variation in corticosterone secretion in female Wistar rats. J Neuroendocrinol. 12:1149-1159.
Panneels V, Van den Bergen H, Jacoby C, Braekman JC, Van Sande J, Dumont JE, Boeynaems JM. (1994). Inhibition of H2O2 production by iodoaldehydes in cultured dog thyroid cells. Mol Cell Endocrinol. 102:167-176.
Patrick L. (2008).Iodine:Deficiency and therapeutic considerations. Altern MedRev. 13:166-127.
Ramesh BG, Bhargav PR, Rajesh BG, Devi NV, Vijayaraghavan R, Varma BA.(2016). Genotype‑phenotype correlations of dyshormonogenetic goiter in children and adolescents from South India . I J Endocrinol and Metab. 20: 816-824.
Smyth PA. (2003). Role of iodine in antioxidant defense in thyroid and breast disease. Biofactors. 19:121-130.
Spitzweg C, Morris JC. 2010. Genetics and phenomics of hypothyroidism and goiter due to NIS mutations. Molecular and cellular endocrinology. Jun 30;322:56-63.
Wolff J, Chaikoff IL. (1948). Plasma inorganic iodide as a homeostatic regulator of thyroid function. J Biol Chem. 174: 555-564.